Category: 3.5.3.15 Peptidyl arginine deiminases (PADI)
Organism: Homo sapiens
Source: scConnect, family

Members (3):
PADI1, PADI3, PADI4